TCF25 (Homo sapiens): relations recorded in Comparative Toxicogenomics Database
Pathway Commons computed the links between genes from records about chemicals. Many just mean that two genes share a chemical or a treatment in the cited papers.

TCF25 has its expression controlled by INS [PMID 28628672]; NOG [PMID 27188386].
TCF25 is affected by 17beta-estradiol [PMID 16474171]; 2-methylcholine [PMID 21179406]; 3-isobutyl-1-methyl-7H-xanthine [PMID 28628672]; 4,4'-sulfonyldiphenol [PMID 28628672]; Aflatoxin B2 alpha [PMID 30157460]; N(alpha)-methyl-L-tryptophan [PMID 31054353]; acrolein [PMID 32699268]; aflatoxin B1 [PMID 30157460]; alpha-pinene [PMID 32699268]; benzo[e]pyrene [PMID 30157460]; bisphenol A [PMID 16474171, 25181051, 28628672, 33670352]; bisphenol F [PMID 28628672, 31601247]; cadmium atom [PMID 35301059]; coumarin [PMID 35688186]; cytarabine [PMID 21198554]; dexamethasone [PMID 28628672]; dorsomorphin [PMID 27188386]; fulvestrant [PMID 31601247]; genistein [PMID 16474171]; geraniol [PMID 27683099]; indometacin [PMID 28628672]; ivermectin [PMID 32959892]; methapyrilene [PMID 30157460]; methylmercury chloride [PMID 28001369]; nickel sulfate [PMID 22714537].
TCF25 is affected by ozone [PMID 32699268, 35430440]; p-chloromercuribenzoic acid [PMID 26272509, 27188386]; polychlorobiphenyl [PMID 16474171]; ribonucleotide; silicon dioxide [PMID 25351596]; testosterone enanthate [PMID 17440010]; thapsigargin [PMID 22378314]; tunicamycin [PMID 22378314]; valproic acid [PMID 29154799]; volatile organic compound [PMID 32699268].